A KEGG organism pathway
Organism: Homo sapiens (human) (Eukaryotes > Animals > Mammals > Primates)

Reactions
* 3-Cyano-L-alanine => gamma-Glutamyl-beta-cyanoalanine. 3-Cyano-L-alanine + L-Glutamate <=> gamma-Glutamyl-beta-cyanoalanine + H2O (R03970, EC 2.3.2.2). Catalysed by gamma-glutamyltranspeptidase / glutathione hydrolase: GGT7 (2686), GGT1 (2678), GGT5 (2687), GGT6 (124975).
* 3-Aminopropiononitrile => gamma-Glutamyl-beta-aminopropiononitrile. 3-Aminopropiononitrile + L-Glutamate <=> gamma-Glutamyl-beta-aminopropiononitrile + H2O (R03971, EC 2.3.2.2). Catalysed by gamma-glutamyltranspeptidase / glutathione hydrolase: GGT7, GGT1, GGT5, GGT6.
* Dhurrin => (S)-4-Hydroxymandelonitrile. Dhurrin + H2O <=> (S)-4-Hydroxymandelonitrile + beta-D-Glucose (R10035, EC 3.2.1.21). Catalysed by beta-glucosidase: GBA3 (57733).
* Glycine <=> L-Serine. 5,10-Methylenetetrahydrofolate + Glycine + H2O <=> Tetrahydrofolate + L-Serine (R00945, EC 2.1.2.1). Catalysed by glycine hydroxymethyltransferase: SHMT2 (6472), SHMT1 (6470).
* Prunasin => Mandelonitrile. Prunasin + H2O <=> Mandelonitrile + D-Glucose (R02558, EC 3.2.1.21). Catalysed by beta-glucosidase: GBA3.
* Amygdalin => Prunasin. Prunasin + D-Glucose <=> Amygdalin + H2O (R02985, EC 3.2.1.21). Catalysed by beta-glucosidase: GBA3.
* Lotaustralin => (2R)-2-Hydroxy-2-methylbutanenitrile. Lotaustralin + H2O <=> (2R)-2-Hydroxy-2-methylbutanenitrile + beta-D-Glucose (R10039, EC 3.2.1.21). Catalysed by beta-glucosidase: GBA3.
* Linamarin => Acetone cyanohydrin. Linamarin + H2O <=> Acetone cyanohydrin + beta-D-Glucose (R10040, EC 3.2.1.21). Catalysed by beta-glucosidase: GBA3.

Name of this pathway: Cyanoamino acid metabolism - Homo sapiens (human)
KEGG pathway hsa00460
Class: Metabolism > Metabolism of other amino acids
